Target: RABGGTB
Organism: Homo sapiens
Identifier: P53611
Protein name: Geranylgeranyl transferase type-2 subunit beta

Regulation collected from pathway and interaction resources:
ARAF (Serine/threonine-protein kinase A-Raf) acts on RABGGTB [HPRD, PhosphoPoint, SPIKE; PMID 12620389, 17145710]
CHM (Rab proteins geranylgeranyltransferase component A 1) inhibits RABGGTB [SIGNOR; PMID 18532927]
MYC (Myc proto-oncogene protein) activates RABGGTB [SPIKE; PMID 17093053]
Binding partners, no direction known: B4GALT7 [HuRI, IntAct; PMID 25416956, 32296183]; CHML [HINT, HPRD; PMID 12535645, 33961781]; PTP4A2 [HINT, HPRD, Lit-BM-17; PMID 11447212, 33961781, 26186194]; RABGGTA [HINT, HuRI, IntAct; PMID 33961781, 35271311, 32296183]; WDR4 [HuRI, IntAct; PMID 25416956, 32296183]

Intercellular roles and location: intracellular